Curated chemical-gene interactions, Comparative Toxicogenomics Database (part 2 of 2)
Organism: Gallus gallus

- necrostatin-1 inhibits the reaction [[the compound Chloride results in increased abundance of the compound] which results in increased expression of PARP1 protein] (PMID 37831247)
- Sodium Selenite inhibits the reaction [[the compound Chloride results in increased abundance of the compound] which results in increased expression of PARP1 mRNA] (PMID 37831247)
- Sodium Selenite inhibits the reaction [[the compound Chloride results in increased abundance of the compound] which results in increased expression of PARP1 protein] (PMID 37831247)
- 4-phenylbutyric acid inhibits the reaction [[the compound Chloride results in increased abundance of the compound] which results in increased expression of RIPK1 mRNA] (PMID 37831247)
- 4-phenylbutyric acid inhibits the reaction [[the compound Chloride results in increased abundance of the compound] which results in increased expression of RIPK1 protein] (PMID 37831247)
- [the compound Chloride results in increased abundance of the compound] which results in increased expression of RIPK1 mRNA (PMID 37831247)
- [the compound Chloride results in increased abundance of the compound] which results in increased expression of RIPK1 protein (PMID 37831247)
- necrostatin-1 inhibits the reaction [[the compound Chloride results in increased abundance of the compound] which results in increased expression of RIPK1 mRNA] (PMID 37831247)
- necrostatin-1 inhibits the reaction [[the compound Chloride results in increased abundance of the compound] which results in increased expression of RIPK1 protein] (PMID 37831247)
- Sodium Selenite inhibits the reaction [[the compound Chloride results in increased abundance of the compound] which results in increased expression of RIPK1 mRNA] (PMID 37831247)
- Sodium Selenite inhibits the reaction [[the compound Chloride results in increased abundance of the compound] which results in increased expression of RIPK1 protein] (PMID 37831247)
- 4-phenylbutyric acid inhibits the reaction [[the compound Chloride results in increased abundance of the compound] which results in increased expression of RIPK3 mRNA] (PMID 37831247)
- 4-phenylbutyric acid inhibits the reaction [[the compound Chloride results in increased abundance of the compound] which results in increased expression of RIPK3 protein] (PMID 37831247)
- [the compound Chloride results in increased abundance of the compound] which results in increased expression of RIPK3 mRNA (PMID 37831247)
- [the compound Chloride results in increased abundance of the compound] which results in increased expression of RIPK3 protein (PMID 37831247)
- necrostatin-1 inhibits the reaction [[the compound Chloride results in increased abundance of the compound] which results in increased expression of RIPK3 mRNA] (PMID 37831247)
- necrostatin-1 inhibits the reaction [[the compound Chloride results in increased abundance of the compound] which results in increased expression of RIPK3 protein] (PMID 37831247)
- Sodium Selenite inhibits the reaction [[the compound Chloride results in increased abundance of the compound] which results in increased expression of RIPK3 mRNA] (PMID 37831247)
- Sodium Selenite inhibits the reaction [[the compound Chloride results in increased abundance of the compound] which results in increased expression of RIPK3 protein] (PMID 37831247)
- 4-phenylbutyric acid inhibits the reaction [[the compound Chloride results in increased abundance of the compound] which results in increased expression of TNFRSF1A mRNA] (PMID 37831247)
- 4-phenylbutyric acid inhibits the reaction [[the compound Chloride results in increased abundance of the compound] which results in increased expression of TNFRSF1A protein] (PMID 37831247)
- [the compound Chloride results in increased abundance of the compound] which results in increased expression of TNFRSF1A mRNA (PMID 37831247)
- [the compound Chloride results in increased abundance of the compound] which results in increased expression of TNFRSF1A protein (PMID 37831247)
- necrostatin-1 inhibits the reaction [[the compound Chloride results in increased abundance of the compound] which results in increased expression of TNFRSF1A mRNA] (PMID 37831247)
- necrostatin-1 inhibits the reaction [[the compound Chloride results in increased abundance of the compound] which results in increased expression of TNFRSF1A protein] (PMID 37831247)
- Sodium Selenite inhibits the reaction [[the compound Chloride results in increased abundance of the compound] which results in decreased expression of TNFRSF1A mRNA] (PMID 37831247)
- Sodium Selenite inhibits the reaction [[the compound Chloride results in increased abundance of the compound] which results in increased expression of TNFRSF1A protein] (PMID 37831247)
- [the compound Chloride results in increased abundance of the compound] which results in increased expression of TP53 mRNA (PMID 36435000)
- Nitric Oxide inhibits the reaction [the compound results in increased expression of TP53 mRNA] (PMID 25490952)
- [Sodium Selenite results in increased abundance of Selenium] inhibits the reaction [[the compound Chloride results in increased abundance of the compound] which results in increased expression of TP53 mRNA] (PMID 36435000)
- spermine nitric oxide complex inhibits the reaction [the compound results in increased expression of TP53 mRNA] (PMID 25490952)

Effects on cell and tissue processes:
- [the compound Chloride results in increased abundance of the compound] which affects amino acid metabolic process, in Ovum (PMID 36435000)
- [[the compound Chloride results in increased abundance of the compound] which affects amino acid metabolic process] which results in decreased abundance of Cysteine, in Ovum (PMID 36435000)
- [[the compound Chloride results in increased abundance of the compound] which affects amino acid metabolic process] which results in decreased abundance of Histidine, in Ovum (PMID 36435000)
- [[the compound Chloride results in increased abundance of the compound] which affects amino acid metabolic process] which results in increased abundance of Isoleucine, in Ovum (PMID 36435000)
- albicanol inhibits the reaction [[the compound Chloride results in increased abundance of the compound] which results in increased apoptotic process], in Liver, Cell Line, Tumor (PMID 33502412)
- [the compound Chloride results in increased abundance of the compound] which results in increased apoptotic process, in Liver, Cell Line, Tumor (PMID 33502412)
- the compound results in increased apoptotic process, in Kidney (PMID 25805271)
- Selenium inhibits the reaction [the compound results in increased apoptotic process], in Kidney (PMID 25805271)
- the compound results in increased autophagy, in Pancreas (PMID 28994040)
- Selenium inhibits the reaction [the compound results in increased autophagy], in Pancreas (PMID 28994040)
- [[the compound Chloride co-treated with the compound] affects cadmium ion homeostasis] which results in increased abundance of the compound, in Embryo, Nonmammalian, Egg Yolk (PMID 35753640)
- [[[the compound Chloride co-treated with the compound] affects cadmium ion homeostasis] which results in increased abundance of the compound] which results in decreased abundance of Zinc, in Embryo, Nonmammalian, Egg Yolk (PMID 35753640)
- [the compound Chloride results in increased abundance of the compound] which affects cadmium ion homeostasis, in Embryo, Nonmammalian, Egg Yolk (PMID 35753640)
- [the compound Chloride results in increased abundance of the compound] which results in increased cell population proliferation, in Embryo, Nonmammalian, Heart Ventricles, Myocytes, Cardiac (PMID 35753640)
- albicanol inhibits the reaction [[the compound Chloride results in increased abundance of the compound] which results in decreased cellular metabolic process], in Liver, Cell Line, Tumor (PMID 33502412)
- [the compound Chloride results in increased abundance of the compound] which results in decreased cellular metabolic process, in Liver, Cell Line, Tumor (PMID 33502412)
- the compound results in decreased cGMP-mediated signaling, in Embryo, Nonmammalian (PMID 25490952)
- Nitric Oxide inhibits the reaction [the compound results in decreased cGMP-mediated signaling], in Embryo, Nonmammalian, Hematopoietic Stem Cells (PMID 25490952)
- spermine nitric oxide complex inhibits the reaction [the compound results in decreased cGMP-mediated signaling], in Embryo, Nonmammalian, Hematopoietic Stem Cells (PMID 25490952)
- albicanol inhibits the reaction [[[the compound Chloride results in increased abundance of the compound] which results in increased detection of oxidative stress] which results in increased abundance of Nitric Oxide], in Liver, Cell Line, Tumor (PMID 33502412)
- [the compound Chloride results in increased abundance of the compound] which results in increased detection of oxidative stress, in Liver, Cell Line, Tumor (PMID 33502412)
- [[the compound Chloride results in increased abundance of the compound] which results in increased detection of oxidative stress] which results in increased abundance of Nitric Oxide, in Liver, Cell Line, Tumor (PMID 33502412)
- the compound results in increased detection of oxidative stress, in Heart (PMID 32062552)
- the compound results in increased detection of oxidative stress, in Pancreas (PMID 28994040)
- [the compound results in increased detection of oxidative stress] which results in decreased abundance of Glutathione, in Heart (PMID 32062552)
- [the compound results in increased detection of oxidative stress] which results in increased abundance of Hydrogen Peroxide, in Heart (PMID 32062552)
- [the compound results in increased detection of oxidative stress] which results in increased abundance of Malondialdehyde, in Pancreas (PMID 28994040)
- [the compound results in increased detection of oxidative stress] which results in increased abundance of Malondialdehyde, in Heart (PMID 32062552)
- Selenium inhibits the reaction [[the compound results in increased detection of oxidative stress] which results in increased abundance of Malondialdehyde], in Pancreas (PMID 28994040)
- [the compound Chloride results in increased abundance of the compound] which affects eggshell formation (PMID 36435000)
- [Sodium Selenite results in increased abundance of Selenium] inhibits the reaction [[the compound Chloride results in increased abundance of the compound] which affects eggshell formation] (PMID 36435000)
- the compound results in decreased embryonic hemopoiesis, in Embryo, Nonmammalian (PMID 25490952)
- Nitric Oxide inhibits the reaction [the compound results in decreased embryonic hemopoiesis], in Embryo, Nonmammalian (PMID 25490952)
- spermine nitric oxide complex inhibits the reaction [the compound results in decreased embryonic hemopoiesis], in Embryo, Nonmammalian (PMID 25490952)
- [the compound Chloride results in increased abundance of the compound] which affects feeding behavior (PMID 36435000)
- [Sodium Selenite results in increased abundance of Selenium] inhibits the reaction [[the compound Chloride results in increased abundance of the compound] which affects feeding behavior] (PMID 36435000)
- [the compound Chloride results in increased abundance of the compound] which results in decreased glutathione peroxidase activity, in Serum (PMID 36435000)
- [the compound Chloride results in increased abundance of the compound] which results in decreased glutathione peroxidase activity, in Ovum (PMID 36435000)
- the compound results in decreased glutathione peroxidase activity, in Heart (PMID 32062552)
- the compound results in decreased glutathione peroxidase activity, in Kidney (PMID 25805271)
- the compound results in decreased glutathione peroxidase activity, in Pancreas (PMID 28994040)
- Selenium inhibits the reaction [the compound results in decreased glutathione peroxidase activity], in Kidney (PMID 25805271)
- Selenium inhibits the reaction [the compound results in decreased glutathione peroxidase activity], in Pancreas (PMID 28994040)
- [Sodium Selenite results in increased abundance of Selenium] affects the reaction [[the compound Chloride results in increased abundance of the compound] which results in decreased glutathione peroxidase activity], in Serum (PMID 36435000)
- [Sodium Selenite results in increased abundance of Selenium] inhibits the reaction [[the compound Chloride results in increased abundance of the compound] which results in decreased glutathione peroxidase activity], in Ovum (PMID 36435000)
- the compound results in decreased glutathione transferase activity, in Heart (PMID 32062552)
- the compound results in decreased hydrogen peroxide biosynthetic process, in Embryo, Nonmammalian, Hematopoietic Stem Cells (PMID 25490952)
- Nitric Oxide inhibits the reaction [the compound results in decreased hydrogen peroxide biosynthetic process], in Embryo, Nonmammalian, Hematopoietic Stem Cells (PMID 25490952)
- spermine nitric oxide complex inhibits the reaction [the compound results in decreased hydrogen peroxide biosynthetic process], in Embryo, Nonmammalian, Hematopoietic Stem Cells (PMID 25490952)
- [the compound Chloride results in increased abundance of the compound] which results in increased hydrogen peroxide metabolic process, in Serum (PMID 36435000)
- [[the compound Chloride results in increased abundance of the compound] which results in increased hydrogen peroxide metabolic process] which results in increased abundance of Hydrogen Peroxide, in Serum (PMID 36435000)
- [Sodium Selenite results in increased abundance of Selenium] inhibits the reaction [[[the compound Chloride results in increased abundance of the compound] which results in increased hydrogen peroxide metabolic process] which results in increased abundance of Hydrogen Peroxide], in Serum (PMID 36435000)
- the compound results in increased leukocyte migration involved in inflammatory response, in Myocardium (PMID 32062552)
- the compound results in increased lipid catabolic process, in Kidney (PMID 25805271)
- Selenium inhibits the reaction [the compound results in increased lipid catabolic process], in Kidney (PMID 25805271)
- [the compound Chloride results in increased abundance of the compound] which results in increased lipid oxidation, in Serum (PMID 36435000)
- [the compound Chloride results in increased abundance of the compound] which results in increased lipid oxidation, in Ovum (PMID 36435000)
- [the compound Chloride results in increased abundance of the compound] which results in increased lipid oxidation, in Testis, Leydig Cells, Cells, Cultured (PMID 37831247)
- [[the compound Chloride results in increased abundance of the compound] which results in increased lipid oxidation] which results in increased abundance of Malondialdehyde, in Serum (PMID 36435000)
- [[the compound Chloride results in increased abundance of the compound] which results in increased lipid oxidation] which results in increased abundance of Malondialdehyde, in Ovum (PMID 36435000)
- Sodium Selenite inhibits the reaction [[the compound Chloride results in increased abundance of the compound] which results in increased lipid oxidation], in Testis, Leydig Cells, Cells, Cultured (PMID 37831247)
- [Sodium Selenite results in increased abundance of Selenium] affects the reaction [[[the compound Chloride results in increased abundance of the compound] which results in increased lipid oxidation] which results in increased abundance of Malondialdehyde], in Ovum (PMID 36435000)
- the compound affects mitochondrion organization, in Pancreas, Mitochondria (PMID 28994040)
- Selenium inhibits the reaction [the compound affects mitochondrion organization], in Pancreas, Mitochondria (PMID 28994040)
- [the compound Chloride results in increased abundance of the compound] which results in increased negative regulation of glutathione biosynthetic process, in Testis, Leydig Cells, Cells, Cultured (PMID 37831247)
- Sodium Selenite inhibits the reaction [[the compound Chloride results in increased abundance of the compound] which results in increased negative regulation of glutathione biosynthetic process], in Testis, Leydig Cells, Cells, Cultured (PMID 37831247)
- [the compound Chloride results in increased abundance of the compound] which results in increased negative regulation of glutathione peroxidase activity, in Testis, Leydig Cells, Cells, Cultured (PMID 37831247)
- Sodium Selenite inhibits the reaction [[the compound Chloride results in increased abundance of the compound] which results in increased negative regulation of glutathione peroxidase activity], in Testis, Leydig Cells, Cells, Cultured (PMID 37831247)
- [the compound Chloride results in increased abundance of the compound] which results in increased negative regulation of superoxide dismutase activity, in Testis, Leydig Cells, Cells, Cultured (PMID 37831247)
- Sodium Selenite inhibits the reaction [[the compound Chloride results in increased abundance of the compound] which results in increased negative regulation of superoxide dismutase activity], in Testis, Leydig Cells, Cells, Cultured (PMID 37831247)
- the compound results in decreased nitric oxide biosynthetic process, in Embryo, Nonmammalian, Hematopoietic Stem Cells (PMID 25490952)
- the compound results in increased nitric oxide biosynthetic process, in Kidney (PMID 25805271)
- Selenium inhibits the reaction [the compound results in increased nitric oxide biosynthetic process], in Kidney (PMID 25805271)
- [the compound Chloride results in increased abundance of the compound] which results in increased nitric oxide metabolic process, in Serum (PMID 36435000)
- [[the compound Chloride results in increased abundance of the compound] which results in increased nitric oxide metabolic process] which results in increased abundance of Nitric Oxide, in Serum (PMID 36435000)
- the compound results in increased nitric-oxide synthase activity, in Heart (PMID 32062552)
- [the compound Chloride results in increased abundance of the compound] which results in decreased parturition, in Ovum (PMID 36435000)
- [Sodium Selenite results in increased abundance of Selenium] inhibits the reaction [[the compound Chloride results in increased abundance of the compound] which results in decreased parturition], in Ovum (PMID 36435000)
- the compound results in increased positive regulation of apoptotic process, in Embryo, Nonmammalian, Hematopoietic Stem Cells (PMID 25490952)
- CAT protein inhibits the reaction [the compound results in increased positive regulation of apoptotic process], in Embryo, Nonmammalian, Hematopoietic Stem Cells (PMID 25490952)
- Nitric Oxide inhibits the reaction [the compound results in increased positive regulation of apoptotic process], in Embryo, Nonmammalian, Hematopoietic Stem Cells (PMID 25490952)
- spermine nitric oxide complex inhibits the reaction [the compound results in increased positive regulation of apoptotic process], in Embryo, Nonmammalian, Hematopoietic Stem Cells (PMID 25490952)
- [the compound Chloride results in increased abundance of the compound] which results in increased positive regulation of programmed necrotic cell death, in Testis, Leydig Cells, Cells, Cultured (PMID 37831247)
- Sodium Selenite inhibits the reaction [[the compound Chloride results in increased abundance of the compound] which results in increased positive regulation of programmed necrotic cell death], in Testis, Leydig Cells, Cells, Cultured (PMID 37831247)
- [the compound Chloride results in increased abundance of the compound] which results in increased positive regulation of reactive oxygen species biosynthetic process, in Testis, Leydig Cells, Cells, Cultured (PMID 37831247)
- Sodium Selenite inhibits the reaction [[the compound Chloride results in increased abundance of the compound] which results in increased positive regulation of reactive oxygen species biosynthetic process], in Testis, Leydig Cells, Cells, Cultured (PMID 37831247)
- [the compound Chloride results in increased abundance of the compound] which results in increased positive regulation of response to endoplasmic reticulum stress, in Testis, Leydig Cells, Cells, Cultured (PMID 37831247)
- Sodium Selenite inhibits the reaction [[the compound Chloride results in increased abundance of the compound] which results in increased positive regulation of response to endoplasmic reticulum stress], in Testis, Leydig Cells, Cells, Cultured (PMID 37831247)
- [the compound Chloride results in increased abundance of the compound] which results in decreased superoxide dismutase activity, in Serum (PMID 36435000)
- the compound results in decreased superoxide dismutase activity, in Kidney (PMID 25805271)
- the compound results in decreased superoxide dismutase activity, in Heart (PMID 32062552)
- the compound results in decreased superoxide dismutase activity, in Pancreas (PMID 28994040)
- [the compound results in decreased superoxide dismutase activity] which results in decreased activity of SOD1 protein, in Heart (PMID 32062552)
- Selenium inhibits the reaction [the compound results in decreased superoxide dismutase activity], in Kidney (PMID 25805271)
- Selenium inhibits the reaction [the compound results in decreased superoxide dismutase activity], in Pancreas (PMID 28994040)
- the compound results in decreased vasculogenesis, in Embryo, Nonmammalian, Yolk Sac (PMID 25490952)
- Nitric Oxide inhibits the reaction [the compound results in decreased vasculogenesis], in Embryo, Nonmammalian, Yolk Sac (PMID 25490952)
- spermine nitric oxide complex inhibits the reaction [the compound results in decreased vasculogenesis], in Embryo, Nonmammalian, Yolk Sac (PMID 25490952)
- [the compound Chloride results in increased abundance of the compound] which affects zinc ion homeostasis, in Embryo, Nonmammalian, Egg Yolk (PMID 35753640)
- [[the compound Chloride results in increased abundance of the compound] which affects zinc ion homeostasis] which results in decreased abundance of Zinc, in Embryo, Nonmammalian, Egg Yolk (PMID 35753640)

Compound: Cadmium (MeSH D002104)
